(6Z,9Z,12Z,15Z,18Z,21Z)-3-Hydroxytetracosahexa-6,9,12,15,18,21- enoyl-CoA (cpd15091) in ModelSEED biochemistry

formula C45H66N7O18P3S, charge -4, mass 1118.0; SMILES CC/C=C\C/C=C\C/C=C\C/C=C\C/C=C\C/C=C\CCC(O)CC(=O)SCCNC(=O)CCNC(=O)[C@H](O)C(C)(C)COP(=O)([O-])OP(=O)([O-])OC[C@H]1O[C@@H](n2cnc3c(N)ncnc32)[C@H](O)[C@@H]1OP(=O)([O-])[O-]; InChIKey JJCGUWRDULVWQG-MOYVEXGTSA-J

Synonyms: (6Z,9Z,12Z,15Z,18Z,21Z)-3-Hydroxytetracosahexa-6,9,12,15,18,21-enoyl-CoA

KEGG C16375

Consumed in:
- (6Z,9Z,12Z,15Z,18Z,21Z)-3-Hydroxytetracosahexa-6,9,12,15,18,21- enoyl-CoA <=> H2O + (2E,6Z,9Z,12Z,15Z,18Z,21Z)-Tetracosahepta-2,6,9,12,15,18,21-enoyl- CoA (rxn07725, EC 4.2.1.-)
- NAD + (6Z,9Z,12Z,15Z,18Z,21Z)-3-Hydroxytetracosahexa-6,9,12,15,18,21- enoyl-CoA <=> NADH + H+ + (6Z,9Z,12Z,15Z,18Z,21Z)-3-Oxotetracosahexa-6,9,12,15,18,21-enoyl-CoA (rxn07726, EC 1.1.1.211)